MNXR186426: reaction in the MetaNetX namespace

Reaction: a reduced two electron carrier + dopamine quinone = leukoaminochrome + Acceptor
Not balanced or not checked.

The same reaction in each source database:
- ModelSEED rxn45660: Dopamine quinone + Donor-H2 = H+ + 5,6-Indolinediol + Acceptor
